Pathway: dimethylallyl diphosphate biosynthesis
Organism: Actinobacillus succinogenes (strain ATCC 55618 / DSM 22257 / CCUG 43843 / 130Z)

Class: Isoprenoid biosynthesis

Sub-pathway: dimethylallyl diphosphate from (2E)-4-hydroxy-3-methylbutenyl diphosphate
Step 1 of 1: 4-hydroxy-3-methylbut-2-enyl diphosphate reductase, gene ispH (Asuc_1874), UniProt A6VQH8, EC 1.17.7.4
  isopentenyl diphosphate + 2 oxidized [2Fe-2S]-[ferredoxin] + H2O = (2E)-4-hydroxy-3-methylbut-2-enyl diphosphate + 2 reduced [2Fe-2S]-[ferredoxin] + 2 H(+) [RHEA:24488]
  dimethylallyl diphosphate + 2 oxidized [2Fe-2S]-[ferredoxin] + H2O = (2E)-4-hydroxy-3-methylbut-2-enyl diphosphate + 2 reduced [2Fe-2S]-[ferredoxin] + 2 H(+) [RHEA:24825]
  Cofactors: [4Fe-4S] cluster
  Function: Catalyzes the conversion of 1-hydroxy-2-methyl-2-(E)-butenyl 4-diphosphate (HMBPP) into a mixture of isopentenyl diphosphate (IPP) and dimethylallyl diphosphate (DMAPP). Acts in the terminal step of the DOXP/MEP pathway for isoprenoid precursor biosynthesis.
  Evidence for the pathway: by sequence model
